Pectin degradation in Salmonella choleraesuis (strain SC-B67)

Class: Glycan metabolism

Sub-pathway: 2-dehydro-3-deoxy-D-gluconate from pectin
Step 4 of 5: 4-deoxy-L-threo-5-hexosulose-uronate ketol-isomerase, gene kduI (SCH_2957), UniProt Q57K99, EC 5.3.1.17
  5-dehydro-4-deoxy-D-glucuronate = 3-deoxy-D-glycero-2,5-hexodiulosonate [RHEA:23896]
  Cofactors: Zn(2+)
  Function: Catalyzes the isomerization of 5-dehydro-4-deoxy-D-glucuronate to 3-deoxy-D-glycero-2,5-hexodiulosonate.
  Evidence for the pathway: by sequence model
